Reactions of EC class 1.14.13 outside named pathways (BKMS-react) (part 1 of 2)

- albendazole monooxygenase (EC 1.14.13.32): albendazole + NADPH + H+ + O2 = albendazole S-oxide + NADP+ + H2O
   note: natural substrates
   ids: KEGG R03712; MetaCyc ALBENDAZOLE-MONOOXYGENASE-RXN; SABIO-RK 3475; BRENDA BR29139,BS376227
- flavin-containing monooxygenase (EC 1.14.13.8): N,N-dimethylaniline + NADPH + H+ + O2 = N,N-dimethylaniline N-oxide + NADP+ + H2O
   note: natural substrates
   ids: KEGG R03344; MetaCyc 1.14.13.8-RXN; BRENDA BR33723
- taxifolin 8-monooxygenase (EC 1.14.13.19): taxifolin + NADPH + H+ + O2 = 2,3-dihydrogossypetin + NADP+ + H2O
   note: NADH (see R03637); natural substrates
   ids: KEGG R03638; MetaCyc TAXIFOLIN-8-MONOOXYGENASE-RXN; BRENDA BR37110
- taxifolin 8-monooxygenase (EC 1.14.13.19): taxifolin + NADH + H+ + O2 = 2,3-dihydrogossypetin + NAD+ + H2O
   note: Ref:1. Biochem J 1972; 130: 373-381   NADPH (see R03638); natural substrates
   ids: KEGG R03637; MetaCyc TAXIFOLIN-8-MONOOXYGENASE-RXN_WOP; BRENDA BR37110_WOP
- cyclopentanone monooxygenase (EC 1.14.13.16); cyclohexanone monooxygenase (EC 1.14.13.22): cyclopentanone + NADPH + H+ + O2 = 5-valerolactone + NADP+ + H2O
   note: natural substrates
   ids: KEGG R02554; MetaCyc CYCLOPENTANONE-MONOOXYGENASE-RXN; SABIO-RK 2469; BRENDA BR40434
- magnesium-protoporphyrin IX monomethyl ester (oxidative) cyclase (EC 1.14.13.81): magnesium-protoporphyrin IX 13-monomethyl ester + 3 NADPH + 3 H+ + 3 O2 = 3,8-divinyl protochlorophyllide a + 3 NADP+ + 5 H2O
   note: natural substrates
   ids: MetaCyc RXN-13191; BRENDA BR47367
- F-actin monooxygenase (EC 1.14.13.225): NADPH + H+ + O2 = NADP+ + H2O2
   note: natural substrates
   ids: KEGG R07172; MetaCyc RXN-10745; SABIO-RK 7702; BRENDA BR47379,BS423889
- pentachlorophenol monooxygenase (EC 1.14.13.50): 2,3,5,6-tetrachlorophenol + NADPH + H+ + O2 = 2,3,5,6-tetrachlorohydroquinone + NADP+ + H2O
   note: natural substrates
   ids: KEGG R07191; MetaCyc RXN-8670; BRENDA BR48487
- chlorophyllide-a oxygenase (EC 1.14.13.122): chlorophyllide a + 2 O2 + 2 NADPH + 2 H+ = chlorophyllide b + 3 H2O + 2 NADP+
   note: natural substrates
   ids: MetaCyc RXN-13398; BRENDA BR48663
- ketosteroid monooxygenase (EC 1.14.13.54); phenylacetone monooxygenase (EC 1.14.13.92): phenylacetone + NADPH + H+ + O2 = benzyl acetate + NADP+ + H2O
   note: natural substrates
   ids: KEGG R07201; MetaCyc 1.14.13.92-RXN; SABIO-RK 8069; BRENDA BR48710
- monocyclic monoterpene ketone monooxygenase (EC 1.14.13.105): (iso)-dihydrocarvone + NADPH + H+ + O2 = 6-isopropenyl-3-methyloxepan-2-one + NADP+ + H2O
   note: natural substrates
   ids: MetaCyc RXN-9395; BRENDA BR48906
- monocyclic monoterpene ketone monooxygenase (EC 1.14.13.105): 1-hydroxymenth-8-en-2-one + NADPH + H+ + O2 = 7-hydroxy-4-isopropenyl-7-methyloxepan-2-one + NADP+ + H2O
   note: natural substrates
   ids: MetaCyc RXN-9414; BRENDA BR48907
- limonene 1,2-monooxygenase (EC 1.14.13.107): (S)-limonene + NADPH + H+ + O2 = 1,2-epoxymenth-8-ene + NADP+ + H2O
   note: natural substrates
   ids: MetaCyc RXN-9408; BRENDA BR49011
- pyrrole-2-carboxylate monooxygenase (EC 1.14.13.130): pyrrole-2-carboxylate + NADH + H+ + O2 = 5-hydroxypyrrole-2-carboxylate + NAD+ + H2O
   note: natural substrates
   ids: MetaCyc RXN-12222; BRENDA BR49433
- dissimilatory dimethyl sulfide monooxygenase (EC 1.14.13.131); phenol 2-monooxygenase (NADPH) (EC 1.14.13.7): FADH2 + NAD+ = FAD + NADH + H+
   note: natural substrates
   ids: MetaCyc RXN-13750_WOP,RXN-8506; SABIO-RK 7290; BRENDA BR49750
- dissimilatory dimethyl sulfide monooxygenase (EC 1.14.13.131); phenol 2-monooxygenase (NADPH) (EC 1.14.13.7): reduced riboflavin + NAD+ = riboflavin + NADH + H+
   note: natural substrates
   ids: MetaCyc RXN-12445_WOP; SABIO-RK 7291; BRENDA BR49752_WOP
- ketosteroid monooxygenase (EC 1.14.13.54): progesterone + NADPH + H+ + O2 = testosterone acetate + NADP+ + H2O
   note: natural substrates
   ids: KEGG R02210; MetaCyc RXN-7817; SABIO-RK 2182; BRENDA BR49815
- ketosteroid monooxygenase (EC 1.14.13.54): androstenedione + NADPH + H+ + O2 = testololactone + NADP+ + H2O
   note: natural substrates
   ids: KEGG R08205; MetaCyc RXN-12713; BRENDA BR49816
- ketosteroid monooxygenase (EC 1.14.13.54): 17alpha-hydroxyprogesterone + NADPH + H+ + O2 = androstenedione + acetate + NADP+ + H2O
   note: natural substrates
   ids: KEGG R08206; MetaCyc RXN-7819; BRENDA BR49817
- 1-hydroxy-2-naphthoate hydroxylase (EC 1.14.13.135): 1-hydroxy-2-naphthoate + NADPH + H+ + O2 = 1,2-dihydroxynaphthalene + NADP+ + H2O + CO2
   note: natural substrates
   ids: MetaCyc RXN-12763; BRENDA BR49863
- (+)-sabinene 3-hydroxylase (EC 1.14.13.153): (+)-sabinene + NADPH + H+ + O2 = (+)-cis-sabinol + NADP+ + H2O
   note: natural substrates
   ids: MetaCyc RXN-12970; BRENDA BR50027
- (+)-camphor 6-exo-hydroxylase (EC 1.14.13.161): (+)-camphor + NADPH + H+ + O2 = (+)-6-exo-hydroxycamphor + NADP+ + H2O
   note: natural substrates
   ids: MetaCyc RXN-13324; BRENDA BR50109
- 5-methyl-1-naphthoate 3-hydroxylase (EC 1.14.13.189): 5-methyl-1-naphthoate + NADPH + H+ + O2 = 3-hydroxy-5-methyl-1-naphthoate + NADP+ + H2O
   note: natural substrates
   ids: MetaCyc RXN-15303; BRENDA BR50844
- L-evernosamine nitrososynthase (EC 1.14.13.187): dTDP-beta-L-evernosamine + 2 NADPH + 2 H+ + 2 O2 = dTDP-2,3,6-trideoxy-3-C-methyl-4-O-methyl-3-nitroso-beta-L-arabino-hexopyranose + 2 NADP+ + 3 H2O
   note: natural substrates
   ids: MetaCyc RXN-15230; BRENDA BR50924
- rifampicin monooxygenase (EC 1.14.13.211): rifampicin + NADPH + O2 = 2'-N-hydroxyrifampicin + NADP+ + H2O
   note: natural substrates
   ids: MetaCyc RXN-17329; BRENDA BR51468
- rifampicin monooxygenase (EC 1.14.13.211): rifampicin + NADH + O2 = 2'-N-hydroxyrifampicin + NAD+ + H2O
   note: natural substrates
   ids: MetaCyc RXN-17329_WOP; BRENDA BR51468_WOP
- aurachin C monooxygenase/isomerase (EC 1.14.13.222): aurachin C + NADPH + H+ + O2 = 4-hydroxy-2-methyl-3-oxo-4-[(2E,6E)-farnesyl]-3,4-dihydroquinoline 1-oxide + NADP+ + H2O
   note: natural substrates
   ids: MetaCyc RXN-17335; BRENDA BR51469
- aurachin C monooxygenase/isomerase (EC 1.14.13.222): aurachin C + NADH + H+ + O2 = 4-hydroxy-2-methyl-3-oxo-4-[(2E,6E)-farnesyl]-3,4-dihydroquinoline 1-oxide + NAD+ + H2O
   note: natural substrates
   ids: MetaCyc RXN-17335_WOP; BRENDA BR51469_WOP
- protoasukamycin 4-monooxygenase (EC 1.14.13.215): protoasukamycin + NADH + H+ + O2 = 4-hydroxyprotoasukamycin + NAD+ + H2O
   note: natural substrates
   ids: MetaCyc RXN-17359; BRENDA BR51575
- aliphatic glucosinolate S-oxygenase (EC 1.14.13.237): an omega-(methylsulfanyl)alkyl-glucosinolate + NADPH + H+ + O2 = an omega-(methylsulfinyl)alkyl-glucosinolate + NADP+ + H2O
   note: natural substrates, generic
   ids: MetaCyc RXN-18213; BRENDA BR52139
- 4beta-methylsterol monooxygenase (EC 1.14.13.246): 3beta-Hydroxy-4,4-dimethylsteroid + 3 NADH + 3 H+ + 3 Oxygen <=> 3beta-Hydroxy-4alpha-methylsteroid-4beta-carboxylate + 3 NAD+ + 4 H2O
   note: natural substrates, generic
   ids: MetaCyc RXN-20105; BRENDA BR52718
- 4beta-methylsterol monooxygenase (EC 1.14.13.246): 3beta-Hydroxy-4,4-dimethylsteroid + NADH + H+ + Oxygen <=> 3beta-Hydroxy-4beta-hydroxymethyl-4alpha-methylsteroid + NAD+ + H2O
   note: Requires cytochrome b5. Catalyzes 3 successive oxidations of 4,4-dimethyl-5α-cholest-7-en-3β-ol. Also acts on 4α-methyl-5α-cholest-7-en-3β-ol. The sterol can be based on cycloartenol as well as lanosterol. Formerly EC 1.14.99.16.; natural substrates, generic
   ids: MetaCyc RXN-20106; BRENDA BR52719
- 4beta-methylsterol monooxygenase (EC 1.14.13.246): 3beta-Hydroxy-4beta-hydroxymethyl-4alpha-methylsteroid + NADH + H+ + Oxygen <=> 3beta-Hydroxy-4beta-formyl-4alpha-methylsteroid + NAD+ + 2 H2O
   note: natural substrates, generic
   ids: MetaCyc RXN-20107; BRENDA BR52720
- 4beta-methylsterol monooxygenase (EC 1.14.13.246): 3beta-Hydroxy-4beta-formyl-4alpha-methylsteroid + NADH + H+ + Oxygen <=> 3beta-Hydroxy-4alpha-methylsteroid-4beta-carboxylate + NAD+ + H2O
   note: natural substrates, generic
   ids: MetaCyc RXN-20108; BRENDA BR52721
- L-aspartate N-monooxygenase (nitrosuccinate-forming) (EC 1.14.13.248): L-aspartate + NADPH + H+ + O2 = N-hydroxy-L-aspartate + NADP+ + H2O
   note: natural substrates
   ids: MetaCyc RXN-22529; BRENDA BR53338
- L-aspartate N-monooxygenase (nitrosuccinate-forming) (EC 1.14.13.248): N-hydroxy-L-aspartate + NADPH + H+ + O2 = N,N-dihydroxy-L-aspartate + NADP+ + H2O
   note: natural substrates
   ids: MetaCyc RXN-22530; BRENDA BR53339
- L-aspartate N-monooxygenase (nitrosuccinate-forming) (EC 1.14.13.248): N,N-dihydroxy-L-aspartate = (2S)-2-nitrosobutanedioate + H2O
   note: natural substrates
   ids: MetaCyc RXN-22531; BRENDA BR53340
- nitrosourea synthase (EC 1.14.13.250): Nomega-methyl-L-arginine + NADH + H+ + O2 = Ndelta-hydroxy-Nomega-methyl-L-arginine + NAD+ + H2O
   note: natural substrates
   ids: MetaCyc RXN-22534; BRENDA BR53344
- nitrosourea synthase (EC 1.14.13.250): Ndelta-hydroxy-Nomega-methyl-L-arginine + NADH + H+ + O2 = Ndelta,Nomega'-dihydroxy-Nomega-methyl-L-arginine + NAD+ + H2O
   note: natural substrates
   ids: MetaCyc RXN-22535; BRENDA BR53345,BS460219
- nitrosourea synthase (EC 1.14.13.250): Ndelta,Nomega'-dihydroxy-Nomega-methyl-L-arginine + O2 = Ndelta-hydroxy-Nomega-methyl-Nomega-nitroso-L-citrulline + H2O
   note: natural substrates
   ids: MetaCyc RXN-22536; BRENDA BR53346,BS460218
- 2-hydroxyquinoline 8-monooxygenase (EC 1.14.13.61): quinolin-2-ol + NADH + H+ + O2 = quinolin-2,8-diol + NAD+ + H2O
   note: natural substrates
   ids: KEGG R05158; MetaCyc 1.14.13.61-RXN; BRENDA BR659
- 4-hydroxyquinoline 3-monooxygenase (EC 1.14.13.62): quinolin-4-ol + NADH + H+ + O2 = quinolin-3,4-diol + NAD+ + H2O
   note: natural substrates
   ids: KEGG R05154; MetaCyc 1.14.13.62-RXN; BRENDA BR660
- 3-hydroxyphenylacetate 6-hydroxylase (EC 1.14.13.63): 3-hydroxyphenylacetate + NADH + H+ + O2 = 2,5-dihydroxyphenylacetate + NAD+ + H2O
   note: NADPH (see R02517); natural substrates
   ids: KEGG R02515; MetaCyc 1.14.13.63-RXN_WOP; BRENDA BR661_WOP
- 2-hydroxycyclohexanone 2-monooxygenase (EC 1.14.13.66): 2-hydroxycyclohexan-1-one + NADPH + H+ + O2 = 6-hydroxyhexan-6-olide + NADP+ + H2O
   note: subsequently R05098; natural substrates
   ids: KEGG R03281; MetaCyc 1.14.13.66-RXN; BRENDA BR664
- 4-hydroxyphenylacetate 1-monooxygenase (EC 1.14.13.18): 4-hydroxyhydratropate + NADPH + O2 = 2-methylhomogentisate + NADP+ + H2O
   note: natural substrates
   ids: MetaCyc RXN-22059; BRENDA BS230282
- 4-hydroxyphenylacetate 1-monooxygenase (EC 1.14.13.18): 4-hydroxyhydratropate + NADH + O2 = 2-methylhomogentisate + NAD+ + H2O
   note: natural substrates
   ids: MetaCyc RXN-22059_WOP; BRENDA BS230282_WOP
- anthraniloyl-CoA monooxygenase (EC 1.14.13.40): N-ethylmaleimide + NADPH + H+ = N-ethylsuccinimide + NADP+
   note: natural substrates
   ids: MetaCyc RXN0-5101; BRENDA BS288344
- assimilatory dimethylsulfide S-monooxygenase (EC 1.14.13.245); methane monooxygenase (soluble) (EC 1.14.13.25); alkene monooxygenase (EC 1.14.13.69): 1-butene + NADH + O2 = 1,2-epoxybutane + NAD+ + H2O
   note: natural substrates
   ids: MetaCyc RXN-17623; BRENDA BS288421_WOP
- methane monooxygenase (soluble) (EC 1.14.13.25): cyclohexane + NADPH + O2 = cyclohexanol + NADP+ + H2O
   note: natural substrates
   ids: MetaCyc RXN-8697; BRENDA BS288434
- toluene 4-monooxygenase (EC 1.14.13.236); methane monooxygenase (soluble) (EC 1.14.13.25): fluorobenzene + NADH + O2 = fluorophenol + NAD+ + H2O
   note: natural substrates
   ids: MetaCyc RXN-18390; BRENDA BS288460_WOP
-  (EC 1.14.13): (-)-limonene + NADPH + H+ + O2 = (-)-cis-carveol + NADP+ + H2O
   note: natural substrates
   ids: MetaCyc RXN-9465; BRENDA BS355939
- 4-hydroxyacetophenone monooxygenase (EC 1.14.13.84): 4-hydroxyacetophenone + NADH + H+ + O2 = 4-hydroxyphenyl acetate + NAD+ + H2O
   note: natural substrates
   ids: MetaCyc 1.14.13.84-RXN_WOP; BRENDA BS363730
- toluene 4-monooxygenase (EC 1.14.13.236); phenol 2-monooxygenase (NADPH) (EC 1.14.13.7): 4-fluorophenol + NADH + H+ + O2 = 1,2-dihydroxy-4-fluorobenzene + NAD+ + H2O
   note: natural substrates
   ids: MetaCyc RXN-18391; BRENDA BS375878
- 4-nitrophenol 2-monooxygenase (EC 1.14.13.29); phenol 2-monooxygenase (NADPH) (EC 1.14.13.7): 4-nitrophenol + NADPH + O2 = 4-nitrocatechol + NADP+ + H2O
   note: natural substrates
   ids: MetaCyc RXN-14162; BRENDA BS386148
- monocyclic monoterpene ketone monooxygenase (EC 1.14.13.105): (1R,4S)-1-hydroxy-2-oxolimonene + NADPH + H+ + O2 = (3S)-3-isopropenyl-6-oxoheptanoate + NADP+ + H2O
   note: natural substrates
   ids: MetaCyc RXN-15254; BRENDA BS395044
- monocyclic monoterpene ketone monooxygenase (EC 1.14.13.105): (1S,4R)-1-hydroxy-2-oxolimonene + NADPH + H+ + O2 = (3R)-3-isopropenyl-6-oxoheptanoate + NADP+ + H2O
   note: natural substrates
   ids: MetaCyc RXN-15255; BRENDA BS395052
- monocyclic monoterpene ketone monooxygenase (EC 1.14.13.105): (1S,4R)-menthone + NADPH + H+ + O2 = (4S,7R)-7-isopropyl-4-methyl-2-oxo-oxepanone + NADP+ + H2O
   note: natural substrates
   ids: MetaCyc RXN-9442; SABIO-RK 12387; BRENDA BS395054
- butane monooxygenase (soluble) (EC 1.14.13.230): pentane + NADH + H+ + O2 = pentan-1-ol + NAD+ + H2O
   note: natural substrates
   ids: MetaCyc RXN-17640; BRENDA BS437812
- butane monooxygenase (soluble) (EC 1.14.13.230): propane + NADH + H+ + O2 = propan-1-ol + NAD+ + H2O
   note: natural substrates
   ids: MetaCyc RXN-17639; BRENDA BS437834
- toluene 4-monooxygenase (EC 1.14.13.236): naphthalene + NADH + H+ + O2 = 2-naphthol + NAD+ + H2O
   note: natural substrates
   ids: MetaCyc RXN-23323; BRENDA BS439778
- toluene 4-monooxygenase (EC 1.14.13.236); toluene 2-monooxygenase (EC 1.14.13.243): naphthalene + NADH + H+ + O2 = 1-naphthol + NAD+ + H2O
   note: natural substrates
   ids: MetaCyc RXN-23322; BRENDA BS447908
- trimethylamine monooxygenase (EC 1.14.13.148): dimethyl sulfide + NADPH + H+ + O2 = dimethyl sulfoxide + NADP+ + H2O
   note: natural substrates
   ids: MetaCyc RXN-9766; BRENDA BS462444
- taxifolin 8-monooxygenase (EC 1.14.13.19): luteolin + NADPH + dioxygen + H+ = 8-hydroxy-luteolin + NADP+ + H2O
   note: natural substrates
   ids: MetaCyc RXN-15524; BRENDA BS462675
- tetracycline 11a-monooxygenase (EC 1.14.13.231): RH + [reduced NADPH-hemoprotein reductase] + O2 = ROH + [oxidized NADPH-hemoprotein reductase] + H2O
   note: general reaction; natural substrates, generic, protein
   ids: KEGG R04122; BRENDA BR36767
- (-)-menthol monooxygenase (EC 1.14.13.46): (-)-menthol + NADPH + H+ + O2 = p-menthane-3,8-diol + NADP+ + H2O
   note: natural substrates
   ids: KEGG R02178; MetaCyc --MENTHOL-MONOOXYGENASE-RXN; BRENDA BR37106
- FAD-dependent urate hydroxylase (EC 1.14.13.113): urate + NADH + H+ + O2 = 5-hydroxyisourate + NAD+ + H2O
   note: natural substrates
   ids: BRENDA BR49110
- 3-hydroxy-4-methylanthranilyl-[aryl-carrier protein] 5-monooxygenase (EC 1.14.13.223): 3-hydroxy-4-methylanthranilyl-[aryl-carrier protein] + NADH + H+ + O2 = 3,5-dihydroxy-4-methylanthranilyl-[aryl-carrier protein] + NAD+ + H2O
   note: natural substrates, protein
   ids: BRENDA BR51737
- F-actin monooxygenase (EC 1.14.13.225): [F-actin]-L-methionine + NADPH + Oxygen + H+ <=> [F-actin]-L-methionine-(R)-S-oxide + NADP+ + H2O
   note: natural substrates
   ids: SABIO-RK 15534; BRENDA BR51740
- L-aspartate N-monooxygenase (nitrosuccinate-forming) (EC 1.14.13.248): (2S)-2-nitrosobutanedioate + NADPH + H+ + O2 = (2S)-2-nitrobutanedioate + NADP+ + H2O
   note: natural substrates
   ids: MetaCyc RXN-22532; BRENDA BR53341
- flavin-containing monooxygenase (EC 1.14.13.8): 1-methyl-4-phenyl-1,2,3,6-tetrahydropyridine + NADPH + H+ + O2 = 1-methyl-4-phenyl-1,2,3,6-tetrahydropyridine N-oxide + NADP+ + H2O
   note: FMO; natural substrates
   ids: KEGG R04523; BRENDA BS289434
- phenol 2-monooxygenase (NADPH) (EC 1.14.13.7): p-cresol + NADPH + O2 = 4-methylcatechol + NADP+ + H2O
   note: natural substrates
   ids: KEGG R03568; BRENDA BS380182
- ketosteroid monooxygenase (EC 1.14.13.54): Ketosteroid + NADPH + H+ + Oxygen <=> Steroid ester + NADP+ + H2O
   note: natural substrates, generic
   ids: KEGG R07192; MetaCyc 1.14.13.54-RXN
- methylsterol monooxygenase (EC 1.14.13.72): 4,4-Dimethyl-5alpha-cholest-7-en-3beta-ol + 2 Ferrocytochrome b5 + Oxygen + 2 H+ <=> 4alpha-Hydroxymethyl-4beta-methyl-5alpha-cholest-7-en-3beta-ol + 2 Ferricytochrome b5 + H2O
   note: the first step of three-step reaction (see R10057, R04501+R05733+R05734); Requires cytochrome b5. Catalyzes 3 successive oxidations of 4,4-dimethyl-5α-cholest-7-en-3β-ol. Also acts on 4α-methyl-5α-cholest-7-en-3β-ol. The sterol can be based on cycloartenol as well as lanosterol. Formerly EC 1.14.99.16.; natural substrates, protein
   ids: KEGG R04501; MetaCyc 1.14.13.72-RXN
- 5-methylphenazine-1-carboxylate 1-monooxygenase (EC 1.14.13.218): Phenazine-1-carboxylate + NADH + Oxygen + H+ <=> 1-Hydroxyphenazine + NAD+ + CO2 + H2O
   note: natural substrates
   ids: MetaCyc RXN-17175
- pentachlorophenol monooxygenase (EC 1.14.13.50): pentachlorophenol + NADPH + H+ + O2 = 2,3,5,6-tetrachlorohydroquinone + NADP+ + chloride + H2O
   note: natural substrates
   ids: SABIO-RK 3718; BRENDA BS288303
- cyclohexanone monooxygenase (EC 1.14.13.22); flavin-containing monooxygenase (EC 1.14.13.8); 4-hydroxyacetophenone monooxygenase (EC 1.14.13.84); phenylacetone monooxygenase (EC 1.14.13.92): methyl phenyl sulfide + NADPH + H+ + O2 = (R)-methyl phenyl sulfoxide + NADP+ + H2O
   note: natural substrates
   ids: SABIO-RK 12210; BRENDA BS288518
- flavin-containing monooxygenase (EC 1.14.13.8): L-methionine + NADPH + O2 = L-methionine S-oxide + NADP+ + H2O
   note: natural substrates
   ids: SABIO-RK 11501; BRENDA BS386540
- benzoyl-CoA 2,3-epoxidase (EC 1.14.13.208): benzoyl-CoA + NADPH + H+ + O2 = 2,3-dihydro-2,3-dihydroxybenzoyl-CoA + NADP+
   note: natural substrates
   ids: SABIO-RK 13202; BRENDA BS402501
- kynurenine 3-monooxygenase (EC 1.14.13.9): L-kynurenine + NADH + H+ + O2 = 3-hydroxy-L-kynurenine + NAD+ + H2O
   note: natural substrates
   ids: SABIO-RK 14357; BRENDA BS413433
-  (EC 1.14.13): L-Amino acid + Oxygen + NADPH <=> N-Hydroxy-amino acid + NADP+ + H2O
   note: general reaction   requiring P-450 reductase (ec 1.6.2.4); natural substrates
   ids: KEGG R01260
-  (EC 1.14.13): Cholesterol + Oxygen + NADPH + H+ <=> Cholesterol-5alpha,6alpha-epoxide + NADP+ + H2O
   note: natural substrates
   ids: KEGG R01452
-  (EC 1.14.13): Cholesterol + Oxygen + NADPH + H+ <=> Cholesterol-5beta,6beta-epoxide + NADP+ + H2O
   note: natural substrates
   ids: KEGG R01453
- methane monooxygenase (soluble) (EC 1.14.13.25): Alkene + Oxygen + NADH + H+ <=> Epoxide + NAD+ + H2O
   note: natural substrates
   ids: KEGG R02823
-  (EC 1.14.13): Aldoxime + CO2 <=> 2-Oxoacid oxime
   note: natural substrates
   ids: KEGG R04009
-  (EC 1.14.13): 5-Cholestene + Oxygen + NADPH + H+ <=> 5,6beta-Epoxy-5beta-cholestane + NADP+ + H2O
   note: Fe2+; natural substrates
   ids: KEGG R04789
-  (EC 1.14.13): 5-Cholestene + NADPH + Oxygen + H+ <=> 5,6alpha-Epoxy-5alpha-cholestane + NADP+ + H2O
   note: natural substrates
   ids: KEGG R04790
-  (EC 1.14.13): N-Hydroxy-amino acid + Acceptor <=> 2-Oxoacid oxime + Reduced acceptor
   note: natural substrates, generic
   ids: KEGG R04947
-  (EC 1.14.13): 2-Hexaprenylphenol + Oxygen + NADPH <=> 2-Hexaprenyl-6-hydroxyphenol + NADP+ + H2O
   note: natural substrates
   ids: KEGG R04980
-  (EC 1.14.13): 3-Hexaprenyl-4-hydroxybenzoate + Oxygen <=> 3-Hexaprenyl-4,5-dihydroxybenzoate + H2O
   note: natural substrates
   ids: KEGG R06865
- ketosteroid monooxygenase (EC 1.14.13.54): Ketosteroid + NADPH + H+ + Oxygen <=> Steroid lactone + NADP+ + H2O
   note: natural substrates, generic
   ids: KEGG R07193
-  (EC 1.14.13): Amino acid + 2 Oxygen + 2 NADPH + 2 H+ <=> Aldoxime + 2 NADP+ + 3 H2O + CO2
   note: multi-step reaction (similar to R10671, R00730+R04460+R07190)   general reaction (see R08160, R08652, R08665, R08670, R08672, R08673, R08674 and R08675); natural substrates, multi-step reaction
   ids: KEGG R08684
-  (EC 1.14.13): Paspaline B + NADPH + H+ + Oxygen <=> 12-Demethyl-11,12-dehydropaspaline + NADP+ + H2O + Formate
   note: natural substrates
   ids: 
-  (EC 1.14.13): 12-Demethyl-11,12-dehydropaspaline + Oxygen + NADPH + H+ <=> beta-PC-M6 + NADP+ + H2O
   note: natural substrates
   ids: 
-  (EC 1.14.13): beta-PC-M6 + Oxygen + NADPH + H+ <=> 13-Desoxypaxilline + NADP+ + 2 H2O
   note: natural substrates
   ids: 
-  (EC 1.14.13): 13-Desoxypaxilline + NADPH + H+ + Oxygen <=> Paxilline + NADP+ + H2O
   note: natural substrates
   ids: 
-  (EC 1.14.13): Paspalicine + Oxygen + NADPH + H+ <=> Paspalinine + NADP+ + H2O
   note: natural substrates
   ids: 
-  (EC 1.14.13): 13-Desoxyterpendole I + NADPH + H+ + Oxygen <=> Terpendole I + NADP+ + H2O
   note: natural substrates
   ids: 
-  (EC 1.14.13): 20,21-Diprenylterpendole I + 3 Oxygen + 3 NADPH + 3 H+ <=> Lolitriol + 3 NADP+ + 4 H2O
   note: natural substrates
   ids: 
-  (EC 1.14.13): Paspaline + 2 NADPH + 2 H+ + 2 Oxygen <=> Paspaline B + 2 NADP+ + 3 H2O
   note: natural substrates
   ids: 
-  (EC 1.14.13): Paspaline + Oxygen + NADPH + H+ <=> Terpendole E + NADP+ + H2O
   note: natural substrates
   ids: 
-  (EC 1.14.13): Terpendole E + 4 NADPH + 4 Oxygen + 4 H+ <=> 13-Desoxyterpendole I + Formate + 4 NADP+ + 5 H2O
   note: natural substrates, multi-step reaction
   ids: 
-  (EC 1.14.13): 12-Demethyl-11,12-dehydropaspaline + 3 Oxygen + 3 NADPH + 3 H+ <=> Terpendole I + 3 NADP+ + 3 H2O
   note: natural substrates, multi-step reaction
   ids: 
-  (EC 1.14.13): 20,21-Diprenylterpendole J + 3 Oxygen + 3 NADPH + 3 H+ <=> Lolitrem E + 3 NADP+ + 4 H2O
   note: natural substrates
   ids: 
-  (EC 1.14.13): 20,21-Diprenylterpendole C + 3 Oxygen + 3 NADPH + 3 H+ <=> Lolitrem B + 3 NADP+ + 4 H2O
   note: natural substrates
   ids: 
-  (EC 1.14.13): Nocardicin C + 2 NADPH + 2 H+ + 2 Oxygen <=> Nocardicin A + 2 NADP+ + 3 H2O
   note: natural substrates
   ids: 
-  (EC 1.14.13): 4-Hydroxyisophthalate + Oxygen + NADH + H+ <=> 3,4-Dihydroxybenzoate + H2O + NAD+ + CO2
   note: natural substrates
   ids: 
- tetracycline 11a-monooxygenase (EC 1.14.13.231): Oxytetracycline + NADPH + H+ + Oxygen <=> 11a-Hydroxyoxytetracycline + NADP+ + H2O
   note: natural substrates
   ids: 
- tetracycline 11a-monooxygenase (EC 1.14.13.231): Chlortetracycline + NADPH + H+ + Oxygen <=> 11a-Hydroxy-7-chlortetracycline + NADP+ + H2O
   note: natural substrates
   ids: 
-  (EC 1.14.13): 2-Polyprenyl-6-methoxyphenol + Oxygen <=> 2-Methoxy-6-all-trans-polyprenyl-1,4-benzoquinol + H2O
   note: natural substrates, polymer
   ids: 
-  (EC 1.14.13): Elymoclavine + 2 NADPH + 2 H+ + 2 Oxygen <=> Paspalic acid + 2 NADP+ + 3 H2O
   note: natural substrates
   ids: 
- phenylacetone monooxygenase (EC 1.14.13.92): phenylacetone + NADH + dioxygen + H+ = benzyl acetate + NAD+ + H2O
   note: natural substrates
   ids: MetaCyc 1.14.13.92-RXN_WOP
-  (EC 1.14.13): (-)-jasmonate + dioxygen + NADPH + H+ = trans-11-hydroxyjasmonate + NADP+ + H2O
   note: There is no direct evidence for this reaction, but both the substrate and the product can be found in a large variety of plant species |CITS:[12637544][17995915]|. ; natural substrates
   ids: MetaCyc RXN-10452
-  (EC 1.14.13): palmitoyl-CoA + NADPH + dioxygen + H+ = 16-hydroxypalmitoyl-CoA + NADP+ + H2O
   note: natural substrates
   ids: MetaCyc RXN-1061
-  (EC 1.14.13): (+)-alpha-santalene + dioxygen + NADPH + H+ = (+)-alpha-santalol + H2O + NADP+
   note: The exact nature of this reaction has not been studied, but it is assumed to be catalyzed by a P450-type monooxygenase |CITS: [21454632]|.; natural substrates
   ids: MetaCyc RXN-12525
-  (EC 1.14.13): zeaxanthin + NADH + H+ + dioxygen = nostoxanthin + NAD+ + H2O
   note: natural substrates
   ids: MetaCyc RXN-14018
- indole-3-acetate monooxygenase (EC 1.14.13.235): indole + dioxygen + NADH + H+ = indoxyl + H2O + NAD+
   note: natural substrates
   ids: MetaCyc RXN-14713
-  (EC 1.14.13): geraniol + dioxygen + NADPH + H+ = 9-hydroxygeraniol + NADP+ + H2O
   note: natural substrates
   ids: MetaCyc RXN-15069
-  (EC 1.14.13): O-aminobenzaldehyde + dioxygen + NADH = anthranilate + H2O + NAD+
   note: natural substrates
   ids: MetaCyc RXN-15186